EC 2.6.1.44: alanine-glyoxylate transaminase (BRENDA) (part 5 of 5)
Reaction: L-alanine + glyoxylate = pyruvate + glycine

Protein in Felis catus: cat [Noguchi 1978]
Natural substrates and products in Felis catus: L-alanine + glyoxylate => pyruvate + glycine [Noguchi 1978]
Substrates and products in Felis catus: L-alanine + hydroxypyruvate => pyruvate + L-serine [Noguchi 1978]; L-alanine + phenylpyruvate => pyruvate + L-phenylalanine (isoenzyme 1, less effectively acceptor) [Noguchi 1978]; L-serine + glyoxylate => 3-hydroxy-2-oxopropanoate + glycine [Noguchi 1978]; L-serine + pyruvate => 3-hydroxy-2-oxopropanoate + L-alanine (isoenzyme 1) [Noguchi 1978]; isoenzyme 1, little or no activity with 2-oxoglutarate as amino acceptor and alanine, serine, glutamic acid, isoleucine, methionine, glutamine, asparagine, valine, aspartic acid, leucine, phenylalanine, tyrosine, histidine, tryptophan or 5-hydroxytryptophan [Noguchi 1978]
Activators (+) in Felis catus: glucagon (induced by, isoenzyme 1 is increased in activity) [Noguchi 1978]
Inhibitors (-) in Felis catus: hydroxylamine (isoenzyme 1) [Noguchi 1978]; Semicarbazide (isoenzyme 1) [Noguchi 1978]
KM in Felis catus: 0.1 mM for glyoxylate (pH 8.2, 37°C, isoenzyme 1, alanine as amino donor) [Noguchi 1978]
Specific activity in Felis catus: 86.3 µmol/min/mg (isoenzyme 1) [Noguchi 1978]
Source tissue in Felis catus: liver [Noguchi 1978]
Subunits in Felis catus: dimer (2 * 38000, isoenzyme 1, SDS-PAGE) [Noguchi 1978]
Molecular weight in Felis catus: 38000 Da (2 * 38000, isoenzyme 1, SDS-PAGE) [Noguchi 1978]; 77000 Da [Noguchi 1978]; 80000 Da (sucrose-density-gradient centrifugation) [Noguchi 1978]
pH optimum in Felis catus: 8.3-8.6 [Noguchi 1978]
Storage in Felis catus: -20°C, 50 mM potassium phosphate buffer, pH 7.5, 0.1 mM pyridoxal 5'-phosphate, 1 mM 2-mercaptoethanol, may be stored for at least 4 weeks without loss of either activity [Noguchi 1978]; 0-6°C, 50 mM potassium phosphate buffer, pH 7.5, 0.1 mM pyridoxal 5'-phosphate, 1 mM 2-mercaptoethanol, may be stored for at least 2 weeks with little loss of either activity [Noguchi 1978]
Purification in Felis catus: isoenzyme 1 [Noguchi 1978]

Protein in Gallus gallus: white leghorn, bantam [Sakuraba 1991]
Natural substrates and products in Gallus gallus: L-alanine + glyoxylate => pyruvate + glycine [Sakuraba 1991]
Cofactors in Gallus gallus: pyridoxal 5'-phosphate [Sakuraba 1991]
Localisation in Gallus gallus: mitochondrion (apoenzyme in the peroxisomes, holoenzyme in the mitochondrion) [Sakuraba 1991]; peroxisome (apoenzyme in the peroxisomes, holoenzyme in the mitochondrion) [Sakuraba 1991]
Source tissue in Gallus gallus: embryo [Sakuraba 1991]; liver [Sakuraba 1991]
Subunits in Gallus gallus: monomer (1 * 45000, apoenzyme, SDS-PAGE) [Sakuraba 1991]; tetramer (4 * 50000, mitochondrial holoenzyme, antibody cross reaction) [Sakuraba 1991]
Molecular weight in Gallus gallus: 45000 Da (1 * 45000, apoenzyme, SDS-PAGE) [Sakuraba 1991]; 50000 Da (4 * 50000, mitochondrial holoenzyme, antibody cross reaction) [Sakuraba 1991]; 200000 Da (mitochondrial holo enzyme, sucrose density gradient centrifugation) [Sakuraba 1991]
pH optimum in Gallus gallus: 8 [Sakuraba 1991]
Stability in Gallus gallus: pyridoxal 5'-phosphate stabilizes during purification [Sakuraba 1991]
Storage in Gallus gallus: -20°C, peroxisomal apoenzyme, may be stored for at least 4 weeks without loss of activity [Sakuraba 1991]; 4°C, peroxisomal apoenzyme, 50% activity is lost when stored for 6 days [Sakuraba 1991]

Protein in Spinacia oleracea: spinach [Nakamura 1983]
Natural substrates and products in Spinacia oleracea: L-alanine + glyoxylate => pyruvate + glycine [Nakamura 1983]
Substrates and products in Spinacia oleracea: L-glutamate + glyoxylate => 2-oxoglutarate + glycine [Nakamura 1983]
Inhibitors (-) in Spinacia oleracea: glycine (linear competitive inhibitor) [Nakamura 1983]; hydroxylamine [Nakamura 1983]; L-glutamate [Nakamura 1983]
Ki in Spinacia oleracea: 1.8 mM for L-glutamate (pH 7.0, 27°C) [Nakamura 1983]; 8.7 mM for glycine (pH 7.0, 27°C) [Nakamura 1983]
KM in Spinacia oleracea: 0.15 mM for glyoxylate (pH 7.0, 27°C, alanine as amino donor) [Nakamura 1983]; 1.6 mM for L-alanine (pH 7.0, 27°C, glyoxylate as amino acceptor) [Nakamura 1983]; 1.7 mM for L-glutamate (pH 7.0, 27°C, glyoxylate as amino acceptor) [Nakamura 1983]
Localisation in Spinacia oleracea: peroxisome [Nakamura 1983]
Source tissue in Spinacia oleracea: leaf [Nakamura 1983]
pH optimum in Spinacia oleracea: 7.1 [Nakamura 1983]
Storage in Spinacia oleracea: -18°C, stable for about 2 weeks [Nakamura 1983]

Protein in Columba livia: pigeon [Sakuraba 1991]
Natural substrates and products in Columba livia: L-alanine + glyoxylate => pyruvate + glycine [Sakuraba 1991]
Cofactors in Columba livia: pyridoxal 5'-phosphate [Sakuraba 1991]
Specific activity in Columba livia: 10.6 µmol/min/mg [Sakuraba 1991]
Localisation in Columba livia: peroxisome (holoenzyme in the peroxisomes) [Sakuraba 1991]
Source tissue in Columba livia: liver [Sakuraba 1991]
Subunits in Columba livia: dimer (2 * 45000, holoenzyme, SDS-PAGE) [Sakuraba 1991]; tetramer (4 * 50000, mitochondrial holoenzyme, antibody cross reaction) [Sakuraba 1991]
Molecular weight in Columba livia: 45000 Da (2 * 45000, holoenzyme, SDS-PAGE) [Sakuraba 1991]; 50000 Da (4 * 50000, mitochondrial holoenzyme, antibody cross reaction) [Sakuraba 1991]; 90000 Da (gel filtration, sucrose density gradient centrifugation) [Sakuraba 1991]; 200000 Da (mitochondrial holo enzyme, sucrose density gradient centrifugation) [Sakuraba 1991]
pH optimum in Columba livia: 9 [Sakuraba 1991]
Storage in Columba livia: -20°C, peroxisomal holoenzyme, may be stored for at least 4 weeks without loss of activity [Sakuraba 1991]; 4°C, peroxisomal holoenzyme, 50% activity is lost when stored for 6 days [Sakuraba 1991]

Protein in Hydrogenobacter thermophilus: amnT3 (D2Z0I0) [Kameya 2010]
Substrates and products in Hydrogenobacter thermophilus: L-alanine + glyoxylate => pyruvate + glycine (high substrate specificity for Ala and glyoxylate) [Kameya 2010]
Cofactors in Hydrogenobacter thermophilus: pyridoxal 5'-phosphate [Kameya 2010]
KM in Hydrogenobacter thermophilus: 0.9 mM for glyoxylate (in 50 mM NaPO4 (pH 8.0), at 70°C) [Kameya 2010]; 8.1 mM for L-alanine (in 50 mM NaPO4 (pH 8.0), at 70°C) [Kameya 2010]
Specific activity in Hydrogenobacter thermophilus: 0.071 µmol/min/mg (enzyme from cell free extract) [Kameya 2010]; 19 µmol/min/mg (after 270fold purification) [Kameya 2010]
Subunits in Hydrogenobacter thermophilus: homodimer [Kameya 2010]
Molecular weight in Hydrogenobacter thermophilus: 69000 Da (gel filtration) [Kameya 2010]
pH optimum in Hydrogenobacter thermophilus: 7.9-8.4 [Kameya 2010]
Purification in Hydrogenobacter thermophilus: butyl-Toyopearl column chromatography, DEAE-Toyopearl column chromatography, hydroxyapatite column chromatography, MonoQ column chromatography, and phenyl Superose gel filtration [Kameya 2010]
Names used in Hydrogenobacter thermophilus: AGT [Kameya 2010]; alanine:glyoxylate aminotransferase [Kameya 2010]; aminotransferase 3 [Kameya 2010]; AT3 [Kameya 2010]

Protein in Suncus murinus: studied in [Okuno 1988]
Substrates and products in Suncus murinus: L-alanine + glyoxylate -> pyruvate + glycine [Okuno 1988]
Inhibitors (-) in Suncus murinus: L-glutamate (GPT 1, alanine:2-oxoglutarate aminotransferase AGT activity) [Okuno 1988]
Ki in Suncus murinus: 1.8 mM for L-glutamate (GPT 1, alanine:2-oxoglutarate aminotransferase AGT activity) [Okuno 1988]
KM in Suncus murinus: 0.52 mM for L-alanine (isoenzyme AGT 1) [Okuno 1988]; 0.88 mM for L-alanine (GPT 1, alanine:2-oxoglutarate aminotransferase AGT activity) [Okuno 1988]; 3.3 mM for L-alanine (isoenzyme AGT 2) [Okuno 1988]
Source tissue in Suncus murinus: liver [Okuno 1988]
Molecular weight in Suncus murinus: 210000 Da (isoenzyme AGT 2) [Okuno 1988]

Protein in Medicago truncatula: studied in [Ricoult 2006]
Substrates and products in Medicago truncatula: L-alanine + glyoxylate <=> pyruvate + glycine [Ricoult 2006]
Source tissue in Medicago truncatula: root [Ricoult 2006]; seedling [Ricoult 2006]; stem [Ricoult 2006]
Molecular weight in Medicago truncatula: 53000 Da (SDS-PAGE) [Ricoult 2006]
Oxidation stability in Medicago truncatula: is inhibited by hypoxia, resulting in a very low amount of glycine in hypoxic seedlings [Ricoult 2006]
Names used in Medicago truncatula: AGT [Ricoult 2006]; alanine-glyoxalate aminotransferase [Ricoult 2006]

Protein in Pyricularia oryzae: studied in [Bhadauria 2012a, Bhadauria 2012b]
Function in Pyricularia oryzae: physiological function (seems to be required for mobilization and utilization of triglycerides during infection process (to generate glycerol required for mechanical breaching of the host surface)) [Bhadauria 2012a]; physiological function (indispensable for appressorium function) [Bhadauria 2012b]
Expression in Pyricularia oryzae: constitutively expressed [Bhadauria 2012b]
Localisation in Pyricularia oryzae: peroxisome [Bhadauria 2012a, Bhadauria 2012b]
Cloning in Pyricularia oryzae: used in knockout experiments [Bhadauria 2012a]; used in complementation experiments, AGT1-eGFP fusion protein used in localization experiments [Bhadauria 2012b]
Names used in Pyricularia oryzae: alanine:glyoxylate aminotransferase 1 [Bhadauria 2012a]; glyoxylate aminotransferase AGT1 [Bhadauria 2012b]

Protein in Scomberomorus sp.: mackerel [Noguchi 1984]
Natural substrates and products in Scomberomorus sp.: L-alanine + glyoxylate => pyruvate + glycine [Noguchi 1984]
Substrates and products in Scomberomorus sp.: L-serine + glyoxylate => 3-hydroxy-2-oxopropanoate + glycine [Noguchi 1984]; L-serine + pyruvate => 3-hydroxy-2-oxopropanoate + L-alanine [Noguchi 1984]
Source tissue in Scomberomorus sp.: liver [Noguchi 1984]
Subunits in Scomberomorus sp.: tetramer [Noguchi 1984]
Molecular weight in Scomberomorus sp.: 200000 Da (alanine-glyoxylate aminotransferase I) [Noguchi 1984]

Protein in Anabaena sp.: studied in [Han 2005]
Cofactors in Anabaena sp.: pyridoxal 5'-phosphate (noncovalently linked) [Han 2005]
Subunits in Anabaena sp.: x * 41736, calculated [Han 2005]
Molecular weight in Anabaena sp.: 41736 Da (x * 41736, calculated) [Han 2005]
pI in Anabaena sp.: 5.8 (calculated) [Han 2005]

Protein in Callithrix jacchus: common marmoset [Holbrook 2000]
Localisation in Callithrix jacchus: mitochondrion [Holbrook 2000]; peroxisome [Holbrook 2000]
Cloning in Callithrix jacchus: single AGT gene cloned [Holbrook 2000]

Protein in Arabidopsis thaliana Col7: At3g08860 (Q9SR86) [Parthasarathy 2019]
Natural substrates and products in Arabidopsis thaliana Col7: L-alanine + glyoxylate -> pyruvate + glycine [Parthasarathy 2019]; L-alanine + glyoxylate <=> pyruvate + glycine [Parthasarathy 2019]
Substrates and products in Arabidopsis thaliana Col7: enzymatic activity is not detected using beta-alanine as the amino donor with either pyruvate or glyoxylate as amino acceptors [Parthasarathy 2019]

Protein in Pseudomonas sp.: studied in [Koide 1977]
Natural substrates and products in Pseudomonas sp.: L-alanine + glyoxylate => pyruvate + glycine [Koide 1977]
Cofactors in Pseudomonas sp.: pyridoxal 5'-phosphate (activated by heat treatment with pyridoxal 5'-phosphate) [Koide 1977]

Protein in Anas platyrhynchos domestica: duck [Sakuraba 1991]
Localisation in Anas platyrhynchos domestica: peroxisome (holoenzyme in the peroxisomes) [Sakuraba 1991]
Source tissue in Anas platyrhynchos domestica: liver [Sakuraba 1991]

Protein in Anser anser domesticus: goose [Sakuraba 1991]
Localisation in Anser anser domesticus: peroxisome (holoenzyme in the peroxisomes) [Sakuraba 1991]
Source tissue in Anser anser domesticus: liver [Sakuraba 1991]

Protein in Melopsittacus undulatus: australian bugerigar [Sakuraba 1991]
Localisation in Melopsittacus undulatus: peroxisome (holoenzyme in the peroxisomes) [Sakuraba 1991]
Source tissue in Melopsittacus undulatus: liver [Sakuraba 1991]

Protein in Padda oryzivora: Java sparrow [Sakuraba 1991]
Localisation in Padda oryzivora: peroxisome (holoenzyme in the peroxisomes) [Sakuraba 1991]
Source tissue in Padda oryzivora: liver [Sakuraba 1991]

Protein in Passer montanus saturatus: sparrow [Sakuraba 1991]
Localisation in Passer montanus saturatus: peroxisome (holoenzyme in the peroxisomes) [Sakuraba 1991]
Source tissue in Passer montanus saturatus: liver [Sakuraba 1991]

Protein in Phasianus versicolor: pheasant [Sakuraba 1991]
Localisation in Phasianus versicolor: peroxisome (apoenzyme in the peroxisomes, holoenzyme in the mitochondrion) [Sakuraba 1991]
Source tissue in Phasianus versicolor: liver [Sakuraba 1991]

Protein in Serinus canaria: canary [Sakuraba 1991]
Localisation in Serinus canaria: peroxisome (holoenzyme in the peroxisomes) [Sakuraba 1991]
Source tissue in Serinus canaria: liver [Sakuraba 1991]

Protein in Uroloncha striata domestica: japanese mannikin [Sakuraba 1991]
Localisation in Uroloncha striata domestica: peroxisome (apoenzyme in the peroxisomes, holoenzyme in the mitochondrion) [Sakuraba 1991]
Source tissue in Uroloncha striata domestica: liver [Sakuraba 1991]

Protein in Cheirogaleus medius: fat tailed dwarf lemur [Holbrook 2000]
Localisation in Cheirogaleus medius: mitochondrion [Holbrook 2000]; peroxisome [Holbrook 2000]

Protein in Eulemur fulvus: brown lemur [Holbrook 2000]
Localisation in Eulemur fulvus: mitochondrion [Holbrook 2000]; peroxisome [Holbrook 2000]

Protein in Gorilla gorilla: agt (Q9TTQ0) (common gorilla) [Holbrook 2000]
Localisation in Gorilla gorilla: peroxisome [Holbrook 2000]
Cloning in Gorilla gorilla: sequencing of the 5' region of the AGT gene [Holbrook 2000]

Protein in Loris tardigradus: Slender loris [Holbrook 2000]
Localisation in Loris tardigradus: mitochondrion [Holbrook 2000]; peroxisome [Holbrook 2000]

Protein in Mico argentatus: silvery marmoset [Holbrook 2000]
Localisation in Mico argentatus: mitochondrion [Holbrook 2000]; peroxisome [Holbrook 2000]

Protein in Nycticebus pygmaeus: Lesser slow loris [Holbrook 2000]
Localisation in Nycticebus pygmaeus: mitochondrion [Holbrook 2000]; peroxisome [Holbrook 2000]

Protein in Pan troglodytes: agt (Q9TTP2) (common chimpanzee, sequence of 5' region of the AGT gene) [Holbrook 2000]
Localisation in Pan troglodytes: peroxisome [Holbrook 2000]
Cloning in Pan troglodytes: sequencing of the 5' region of the AGT gene [Holbrook 2000]

Protein in Papio anubis: agt (Q9TSP4) (anubis baboon) [Holbrook 2000]
Localisation in Papio anubis: peroxisome [Holbrook 2000]
Cloning in Papio anubis: sequencing of the 5' region of the AGT gene [Holbrook 2000]

Protein in Pithecia pithecia: agt (Q9TTP3) (white-faced saki monkey) [Holbrook 2000]
Localisation in Pithecia pithecia: peroxisome [Holbrook 2000]
Cloning in Pithecia pithecia: sequencing of the 5' region of the AGT gene [Holbrook 2000]

Protein in Saguinus oedipus: cotton-top tamarin [Holbrook 2000]
Localisation in Saguinus oedipus: mitochondrion [Holbrook 2000]; peroxisome [Holbrook 2000]

Protein in Caranx chrysos: yellow mackerel [Noguchi 1984]
Purification in Caranx chrysos: partially [Noguchi 1984]

Protein in Sardinops sp.: sardine [Noguchi 1984]
Purification in Sardinops sp.: partially [Noguchi 1984]

Protein in Sebastes carnatus: gopher gray rock cod [Noguchi 1984]
Purification in Sebastes carnatus: partially [Noguchi 1984]

Protein in Ateles paniscus: agt (Q9TTS7) (red-faced black spider monkey) [Holbrook 2000]
Cloning in Ateles paniscus: sequencing of the 5' region of the AGT gene [Holbrook 2000]

Protein in Callimico goeldii: agt (Q9TTQ8) (Goeldis monkey) [Holbrook 2000]
Cloning in Callimico goeldii: sequencing of the 5' region of the AGT gene [Holbrook 2000]

Protein in Cercopithecus diana: agt (Q9TTR4) (Diana monkey) [Holbrook 2000]
Cloning in Cercopithecus diana: sequencing of the 5' region of the AGT gene [Holbrook 2000]

Protein in Hylobates lar: agt (Q9TTP9) (white-handed gibbon) [Holbrook 2000]
Cloning in Hylobates lar: sequencing of the 5' region of the AGT gene [Holbrook 2000]

Protein in Leontopithecus rosalia: agt (Q9TTP8) (golden lion tamarin) [Holbrook 2000]
Cloning in Leontopithecus rosalia: sequencing of the 5' region of the AGT gene [Holbrook 2000]

Protein in Macaca fuscata: japanese macaque [Holbrook 2000]
Cloning in Macaca fuscata: sequencing of the 5' region of the AGT gene [Holbrook 2000]

Protein in Macaca nigra: agt (Q9TTP7) (Celebes macaque) [Holbrook 2000]
Localisation in Macaca nigra: peroxisome [Holbrook 2000]

Protein in Pongo pygmaeus: orang-utan [Holbrook 2000]
Localisation in Pongo pygmaeus: peroxisome [Holbrook 2000]

Protein in Saimiri sciureus: agt (Q9TTP0) (common squirrel monkey) [Holbrook 2000]
Cloning in Saimiri sciureus: sequencing of the 5' region of the AGT gene [Holbrook 2000]

Protein in Hydrogenobacter thermophilus TK-6 / IAM 12695: amnT3 (D2Z0I0) [Kameya 2010]
Substrates and products in Hydrogenobacter thermophilus TK-6 / IAM 12695: L-alanine + glyoxylate => pyruvate + glycine (high substrate specificity for Ala and glyoxylate) [Kameya 2010]

References:
[Koide 1977] Koide, Y.; Honma, M.; Shimomura, T. L-alanine-alpha-keto acid aminotransferase of Pseudomonas sp. (1977), Agric. Biol. Chem., 41, 781-784.
[Noguchi 1978] Noguchi, T.; Okuno, E.; Takada, Y.; Minatogawa, Y.; Okai, K.; Kido, R. Characteristics of hepatic alanine-glyoxylate aminotransferase in different mammalian species (1978), Biochem. J., 169, 113-122.
[Nakamura 1983] Nakamura, Y.; Tolbert, N.E. Serine: glyoxylate, alanine:glyoxylate, and glutamate:glyoxylate aminotransferase reactions in peroxisomes from spinach leaves (1983), J. Biol. Chem., 258, 7631-7638.
[Noguchi 1984] Noguchi, T.; Fujiwara, S.; Takada, Y.; Mori, T.; Nagano, M.; Hanada, N.; Saeki, E.; Yasuo, O. Enzymatic and immunological comparison of alanine: glyoxylate aminotransferases from different fish and mammalian livers (1984), Comp. Biochem. Physiol. B, 77, 279-283.
[Okuno 1988] Okuno, E.; Ishikawa, T.; Kawai, J.; Kido, R. Alanine:glyoxylate aminotransferase activities in liver of Suncus murinus (Insectivora) (1988), Comp. Biochem. Physiol. B, 90, 773-778.
[Sakuraba 1991] Sakuraba, H.; Fujiwara, S.; Noguchi, T. Purification and characterization of peroxisomal apo and holo alanine:glyoxylate aminotransferase from bird liver (1991), Arch. Biochem. Biophys., 286, 453-460.
[Holbrook 2000] Holbrook, J.D.; Birdsey, G.M.; Yang, Z.; Bruford, M.W.; Danpure, C.J. Molecular adaptation of alanine: glyoxylate aminotransferase targeting in primates (2000), Mol. Biol. Evol., 17, 387-400.
[Han 2005] Han, G.W.; Schwarzenbacher, R.; Page, R.; Jaroszewski, L.; Abdubek, P.; Ambing, E.; Biorac, T.; Canaves, J.M.; Chiu, H.J.; Dai, X.; Deacon, A.M.et al. Crystal structure of an alanine-glyoxylate aminotransferase from Anabaena sp. at 1.70 A resolution reveals a noncovalently linked PLP cofactor (2005), Proteins Struct. Funct. Bioinform., 58, 971-975.
[Ricoult 2006] Ricoult, C.; Echeverria, L.O.; Cliquet, J.B.; Limami, A.M. Characterization of alanine aminotransferase (AlaAT) multigene family and hypoxic response in young seedlings of the model legume Medicago truncatula (2006), J. Exp. Bot., 57, 3079-3089.
[Kameya 2010] Kameya, M.; Arai, H.; Ishii, M.; Igarashi, Y. Purification of three aminotransferases from Hydrogenobacter thermophilus TK-6 - novel types of alanine or glycine aminotransferase (2010), FEBS J., 277, 1876-1885.
[Bhadauria 2012a] Bhadauria, V.; Banniza, S.; Vandenberg, A.; Selvaraj, G.; Wei, Y. Alanine: Glyoxylate aminotransferase 1 is required for mobilization and utilization of triglycerides during infection process of the rice blast pathogen, Magnaporthe oryzae (2012), Plant Signal. Behav., 7, 1206-1208.
[Bhadauria 2012b] Bhadauria, V.; Banniza, S.; Vandenberg, A.; Selvaraj, G.; Wei, Y. Peroxisomal alanine: glyoxylate aminotransferase AGT1 is indispensable for appressorium function of the rice blast pathogen, Magnaporthe oryzae (2012), PLoS ONE, 7, e36266.
[Parthasarathy 2019] Parthasarathy, A.; Adams, L.E.; Savka, F.C.; Hudson, A.O. The Arabidopsis thaliana gene annotated by the locus tag At3g08860 encodes alanine aminotransferase (2019), Plant Direct, 3, e00171 .